Left side:
- 1-hexadecanoyl-2-(4Z,7Z,10Z,13Z,16Z,19Z-docosahexaenoyl)-sn-glycero-3-phosphate [1-palmitoyl-2-[(4Z,7Z,10Z,13Z,16Z,19Z)-docosahexaenoyl]-sn-glycero-3-phosphate(2−)]: CHEBI:82928; formula C41H67O8P, charge -2; SMILES CC/C=C\C/C=C\C/C=C\C/C=C\C/C=C\C/C=C\CCC(=O)O[C@H](COC(=O)CCCCCCCCCCCCCCC)COP(=O)([O-])[O-]
- H2O [water]: CHEBI:15377; formula H2O, charge 0; SMILES O
Right side:
- 1-hexadecanoyl-2-(4Z,7Z,10Z,13Z,16Z,19Z-docosahexaenoyl)-sn-glycerol [1-palmitoyl-2-[(4Z,7Z,10Z,13Z,16Z,19Z)-docosahexaenoyl]-sn-glycerol]: CHEBI:82949; formula C41H68O5, charge 0; SMILES CC/C=C\C/C=C\C/C=C\C/C=C\C/C=C\C/C=C\CCC(=O)O[C@@H](CO)COC(=O)CCCCCCCCCCCCCCC
- phosphate [hydrogenphosphate]: CHEBI:43474; formula HO4P, charge -2; SMILES O=P([O-])([O-])O
Reaction SMILES (left to right): CC/C=C\C/C=C\C/C=C\C/C=C\C/C=C\C/C=C\CCC(=O)O[C@H](COC(=O)CCCCCCCCCCCCCCC)COP(=O)([O-])[O-].[H]O[H]>>CC/C=C\C/C=C\C/C=C\C/C=C\C/C=C\C/C=C\CCC(=O)O[C@@H](CO)COC(=O)CCCCCCCCCCCCCCC.O=P([O-])([O-])O
Status: approved, chemically balanced.

Enzymes curated in Swiss-Prot (2 proteins, 2 organisms):
- Homo sapiens (Human): LPIN1, Phosphatidate phosphatase LPIN1 (Q14693; physiological direction left-to-right; experimental; PMID:20231281)
- Mus musculus (Mouse): Lpin1, Phosphatidate phosphatase LPIN1 (Q91ZP3; physiological direction left-to-right; by similarity)

Literature: PMID:20231281

These participants make up RHEA:43280: 1-hexadecanoyl-2-(4Z,7Z,10Z,13Z,16Z,19Z-docosahexaenoyl)-sn-glycero-3-phosphate + H2O = 1-hexadecanoyl-2-(4Z,7Z,10Z,13Z,16Z,19Z-docosahexaenoyl)-sn-glycerol + phosphate
Gene Ontology function: GO:0008195 phosphatidate phosphatase activity
Specific form of: a 1,2-diacyl-sn-glycero-3-phosphate + H2O = a 1,2-diacyl-sn-glycerol + phosphate (RHEA:27429)
